Protein: KIZ (kizuna centrosomal protein)
Species: Homo sapiens
Database: PhosphoSitePlus regulatory sites
Protein type: Cell cycle regulation
UniProt: Q2M2Z5

Modified sites with a known effect (1):
- T379 phosphorylation: WSTSSDLtISISEDD | process: cytoskeletal reorganization | note: stabilizes mitotic centrosomes | PMID 16980960
